Organism: Shewanellaceae
Source: RegPrecise 3
Regulator type: Transcription factor
Regulation mode: repressor
Genomes: Shewanella sp MR-4 (3 genes); Shewanella sp MR-7 (3 genes); Shewanella sp ANA-3 (3 genes); Shewanella oneidensis MR-1 (3 genes); Shewanella piezotolerans WP3 (3 genes); Shewanella denitrificans OS217 (3 genes); Shewanella frigidimarina NCIMB 400 (3 genes); Shewanella putrefaciens CN-32 (3 genes); Shewanella loihica PV-4 (3 genes); Shewanella baltica OS155 (3 genes); Shewanella amazonensis SB2B (3 genes); Shewanella sp W3-18-1 (3 genes); Shewanella woodyi ATCC 51908 (3 genes); Shewanella pealeana ATCC 700345 (3 genes); Shewanella sediminis HAW-EB3 (3 genes); Shewanella halifaxensis HAW-EB4 (3 genes)
Most common sites: AATAGACTAGACAGTCTAGT, ACTAGACTGTCTAGTCTATT, ACTAGACTAGCAAGTCTAGT, ACTAGACTTGCTAGTCTAGT, ACTAGACTGTCCAGTCTAGT, ACTAGACTGGACAGTCTAGT

Regulated gene orthologs, most conserved first:
- SO3278 (RND family efflux transporter MFP subunit): 16 of 16 genomes (Shewmr4_1246, Shewmr7_1316, Shewana3_1296, SO_3278, swp_1475, Sden_1278, Sfri_1148, Sputcn32_2635, Shew_1312, Sbal_2973, Sama_2342, Sputw3181_1372, Swoo_1570, Spea_1325, Ssed_3112, Shal_1388)
- SO3279 (acriflavine/multidrug efflux protein, AcrB/AcrD/AcrF family): 16 of 16 genomes (Shewmr4_1245, Shewmr7_1315, Shewana3_1295, SO_3279, swp_1474, Sden_1277, Sfri_1147, Sputcn32_2636, Shew_1311, Sbal_2974, Sama_2343, Sputw3181_1371, Swoo_1569, Spea_1324, Ssed_3113, Shal_1387)
- SO3277 (Transcriptional regulator, TetR family): 16 of 16 genomes (Shewmr4_1247, Shewmr7_1317, Shewana3_1297, SO_3277, swp_1476, Sden_1279, Sfri_1149, Sputcn32_2634, Shew_1313, Sbal_2972, Sama_2341, Sputw3181_1373, Swoo_1571, Spea_1326, Ssed_3111, Shal_1389)

Regulog: SO3277 - Shewanellaceae
Biological process: Multidrug resistance
Regulator family: TetR
